Organism: Saccharomyces cerevisiae S288C
EC: 2.6.1.2
Location: Mitochondrion matrix
General function: Involved in 1-aminocyclopropane-1-carboxylate synthase activity
Specific function: L-alanine + 2-oxoglutarate = pyruvate + L- glutamate

Pathways
L-alanine metabolism (PW002373); Alanine, aspartate and glutamate metabolism (ec00250)

Reactions
L-Alanine + Oxoglutaric acid <=> Pyruvic acid + L-Glutamic acid
Oxoglutaric acid + L-Alanine <=> Pyruvic acid + L-Glutamic acid

Metabolites
Oxoglutaric acid; L-Alanine; Pyruvic acid; L-Glutamic acid

Gene Ontology
Function: lyase activity; binding; transferase activity, transferring nitrogenous groups; cofactor binding; pyridoxal phosphate binding; carbon-sulfur lyase activity; 1-aminocyclopropane-1-carboxylate synthase activity; catalytic activity; transferase activity
Process: biosynthetic process; metabolic process

References
PMID 9169871, PMID 11502169, PMID 14562106

Protein: Probable alanine aminotransferase, mitochondrial (ALT1, YLR089C, UniProt P52893); also called Glutamate pyruvate transaminase, GPT, Glutamic--alanine transaminase, Glutamic--pyruvic transaminase